Organisms with evidence: Homo sapiens, Mus musculus
Source: MetaCyc

Reaction steps:
1. palmitoyl-CoA + L-serine + H+ => 3-dehydrosphinganine + CO2 + coenzyme A (EC 2.3.1.50)
   enzyme: serine C-palmitoyltransferase [Saccharomyces cerevisiae], encoded by LCB2 (YDR062W) + LCB1 (YMR296C); cofactors: pyridoxal 5'-phosphate
   enzyme: serine palmitoyltransferase [Arabidopsis thaliana], encoded by LCB1 (At4g36480) + LCB2 (At5g23670)
   enzyme: serine palmitoyltransferase [Homo sapiens], encoded by SPTLC2 (O15270) + SPTLC1 (O15269) + SPTSSA (Q969W0); located in membrane, endoplasmic reticulum
   enzyme: serine palmitoyltransferase, gene not recorded; cofactors: pyridoxal 5'-phosphate; inhibited by 3-chloro-L-alanine, L-cycloserine
   enzyme: serine palmitoyltransferase [Homo sapiens], encoded by SPTSSA (Q969W0) + SPTLC1 (O15269) + SPTLC3 (Q9NUV7)
2. 3-dehydrosphinganine + NADPH + H+ => sphinganine + NADP+ (EC 1.1.1.102)
   enzyme: 3-ketosphinganine reductase, gene not recorded
   enzyme: 3-dehydrosphinganine reductase [Saccharomyces cerevisiae], encoded by TSC10 (YBR265W)
   enzyme: 3-ketodihydrosphinganine (C18) reductase [Arabidopsis thaliana], encoded by TSC10A (At3g06060); located in endoplasmic reticulum membrane
   enzyme: 3-ketodihydrosphinganine reductase [Arabidopsis thaliana], encoded by TSC10A (At3g06060); located in endoplasmic reticulum membrane
   enzyme: 3-ketodihydrosphingosine reductase [Homo sapiens], encoded by KDSR (Q06136); located in extracellular space
3. an acyl-CoA + sphinganine => a dihydroceramide + coenzyme A + H+ (EC 2.3.1.24)
   enzyme: sphinganine N-acyltransferase [Solanum lycopersicum], encoded by Asc-1 (Q9M6A3)
   enzyme: sphinganine acyltransferase, gene not recorded (protein ceramide synthase)
4. a dihydroceramide + oxygen + 2 ferrocytochrome b5 + 2 H+ => a sphingosine ceramide + 2 ferricytochrome b5 + 2 H2O (EC 1.14.19.17)
   enzyme: dihydroceramide 4-desaturase [Homo sapiens], encoded by DEGS1 (MIG15); located in endoplasmic reticulum, plasma membrane (sensu Animalia)
   enzyme: N-acylsphinganin 4-desaturase [Arabidopsis thaliana], encoded by At4G04930 (At4g04930)

Genes (12): LCB2, LCB1, SPTLC2, SPTLC1, SPTSSA, SPTLC3, TSC10, TSC10A, KDSR, Asc-1, DEGS1, At4G04930

This is the pathway ceramide de novo biosynthesis

Identifier: PWY3DJ-12
Pathway class: Sphingolipid Biosynthesis
Part of: sphingolipid biosynthesis (mammals)
Expected taxonomic range: Eukaryota
References: PMID 12553851, 12531549, 10652518, 8106344, 8850625, 9312549, 22248339, 1860857, 9363775

Summary:
General Background

Ceramides belong to a diverse class of lipids called sphingolipids that have important biological properties and control many aspects of cellular metabolism [PMID 22248339]. They are composed of sphingosine linked to a fatty acid via an amide bond. Ceramides make up a large percentage of the cell membrane and are the major lipid constituent of lamellar sheets in the intercellular spaces of the stratum corneum [PMID 12553851]. These lamellar sheets provide the barrier property of the epidermis.

Besides having structural properties, ceramides can act as a second messengers in the sphingomyelin cycle [PMID 8106344], and also play a role in cell aging, apoptosis and differentiation [PMID 10652518]. There are three major pathways for ceramide generation. This pathway describes de novo biosynthesis.

About this Pathway

The defining step in the de novo biosynthesis of ceramides is the pyridoxal-5'-phosphate-dependent condensation of palmitoyl-CoA with L-serine catalyzed by serine palmitoyltransferase [PMID 9363775]. The resultant 3-dehydrosphinganine is immediately reduced to D-erythro-sphinganine in an NADPH dependent reaction catalyzed by 3-ketodihydrosphingosine reductase. Dihydroceramide synthase catalyzes the acylation of sphinganine to yield a dihydroceramide, followed by a desaturation at the 4,5 position to form a ceramide [PMID 9312549].

The last two steps of the pathway were decided by the discovery of the fungal secondary metabolite fumonisin B1 [PMID 8850625]. Fumonisin B1 is a potent inhibitor of the N-acylation of sphingoid bases and blocks the pathway at the dihydroceramide synthase step. This clarified that the latter part of the pathway proceeds first by acylation and then desaturation instead of vice versa [PMID 1860857]. The pathway occurs in the endoplasmic reticulum.
